GLN3 (SGD:S000000842)
GO-CAM causal activity model. Organism: Saccharomyces cerevisiae S288C.

Annotated activities:
- GLN3 has DNA-binding transcription factor activity [direct assay: PMID 8655543]
- GLN3 has RNA polymerase II cis-regulatory region sequence-specific DNA binding [direct assay: PMID 7608102]
- GLN3 acts in positive regulation of transcription by RNA polymerase II (happens during cellular response to nitrogen compound) [mutant phenotype: PMID 7568152]
- GLN3 acts in positive regulation of transcription by RNA polymerase II [mutant phenotype: PMID 2153652]
- GLN3 has sequence-specific DNA binding [high throughput direct assay: PMID 19111667]
- GLN3 has zinc ion binding [automatically integrated combinatorial: PMID 30358795]
Other statements:
- GLN3 (located in cytosol) [direct assay: PMID 12140287]
- GLN3 (located in nucleus) [direct assay: PMID 27293098]